# Bryostatin 1
KEGG compound C05149

## Properties
* Formula: C47H68O17
* Exact mass: 904.4457
* Mol weight: 905.03
* Sequence: 0 Mtk  1 Mak  2 Mad  3 Mak  4 Isd  5 Mak  6 Mad  7 Mak  8 Mak 9 Isk  10 Mak  11 Mak  12 Man
* Type: PK
* Organism: Candidatus Endobugula sertula (Bugula neritina bacterial symbiont)
* Gene: 0-3 bryA [UP:Q5QGY3]

## Cross-references
* CAS: 83314-01-6
* PubChem: 7567
* KNApSAcK: C00038654
* NIKKAJI: J91.917I
